# Myopathy with rimmed ubiquitin-positive autophagic vacuolation
KEGG disease H02783
Category: Musculoskeletal disease

Myopathy with rimmed ubiquitin-positive autophagic vacuolation (MRUPAV) is an autosomal dominant myopathy characterized clinically by weakness in distal muscles and pathologically by rimmed ubiquitin-positive autophagic vacuolation. It has been reported that mutations in PLIN4 cause this disease. PLIN4 encodes perilipin 4, a protein member of the perilipins' family. Perilipins coat and regulate the metabolism of lipid droplets and perilipin 4 is the most represented in the muscle tissue.

Genes
* PLIN4 (perilipin 4)

Classification
* Human diseases in ICD-11 classification > 08 Diseases of the nervous system > Diseases of neuromuscular junction or muscle > Primary disorders of muscles > 8C75  Distal myopathies

Cross-references
* ICD-11: 8C75
* OMIM: 601846

References
* Di Blasi C et al. Abnormal lysosomal and ubiquitin-proteasome pathways in 19p13.3 distal myopathy. Ann Neurol 56:133-8 (2004) doi:10.1002/ana.20158
* Maggi L et al. PLIN4-related myopathy: clinical, histological and imaging data in a large cohort of patients. J Neurol 270:4538-4543 (2023) doi:10.1007/s00415-023-11729-8
* Yang K et al. Expanding the phenotype and genotype spectra of PLIN4-associated myopathy with rimmed ubiquitin-positive autophagic vacuolation. Acta Neuropathol 143:733-735 (2022) doi:10.1007/s00401-022-02422-7
